CAZyme families that share one substrate:

GH30 (EC 3.2.1.167)
CE5 (EC 3.1.1.74)
GH5 (EC 3.2.1.168)
GH55 (EC 3.2.1.168)
GH1 (EC 3.2.1.-)
GH5 (EC 3.2.1.21)
GH1 (EC 3.2.1.149)
GH1 (EC 3.2.1.161)
GH1 (EC 3.2.1.186)
GH1 (EC 3.2.1.62)
GH3 (EC 3.2.1.126)
AA12 (EC 1.-.-.-)
CE1 (EC 3.1.1.-)
GH5 (EC 3.2.1.-)
GH1 (EC 3.2.1.-)
GH78 (EC 3.2.1.-)
GH1 (EC 3.2.1.-)

Name of this entry: CAZyme families acting on polyphenol.